tyrosine degradation I

Organism: Mus musculus
Source: MouseCyc (gene list; steps from MetaCyc)

Identifier: TYRFUMCAT-PWY
Synonyms: tyrosine fumarate catabolism
Pathway class: L-tyrosine Degradation
Expected taxonomic range: Pseudomonadota; Fungi; Mammalia
References: PMID 15262943, 20216, 15157070, 11472920, 8071207, 7568087, 7673153, 8206994, 15581571, 11567547, 9734339, 19028908, 931949, 15933030, 15803651

Summary (from the reference record of this pathway):
This pathway of L-tyrosine degradation has been characterized in mammals, some bacteria, and the fungi Aspergillus nidulans and Aspergillus fumigatus [PMID 9734339, 7568087, 15262943, 19028908] and reviewed in [PMID 15581571] and [PMID 11567547]. L-Phenylalanine degradation shares this pathway after its initial hydroxylation to L-tyrosine (see MetaCyc pathway L-phenylalanine degradation I (aerobic)). Aspergillus nidulans also degrades phenylacetate via 2-hydroxyphenylacetate to homogentisate using this pathway [PMID 7673153]. The pathway ends in intermediates of central metabolism, as indicated by the pathway links. Deficiencies of enzymes in this pathway have been associated with several human genetic disorders (as indicated in the comments for the individual enzymes in this pathway). Homogentisate is a central intermediate. In addition to being further catabolized, it can also be a biosynthetic precursor for melanins (in [PMID 8071207]), and is used by higher plants in the biosynthesis of plastoquinone and tocopherols (in [PMID 15157070] and reviewed in [PMID 15581571]) (see MetaCyc pathways plastoquinol-9 biosynthesis I and vitamin E biosynthesis (tocopherols)).

This pathway does not occur in Escherichia coli and Salmonella, which cannot utilize L-tyrosine as a carbon and energy source (McFall, E. and Newman E. G. in [Neidhardt87]). The pathway is also lacking in the yeast Saccharomyces cerevisiae which uses a limited number of carbon sources for growth, but can use most amino acids as sole nitrogen source (in [PMID 15933030]) (see MetaCyc pathways L-phenylalanine degradation II (anaerobic) and L-phenylalanine degradation III).

A variation of this pathway has been reported in some Gram positive bacteria that can degrade L-tyrosine via 2,5-dihydroxyphenylacetate (homoprotocatechuate), rather than homogentisate, to pyruvate and succinate [PMID 931949, 20216]. Another variation has been shown in the gram positive bacterium Nocardia sp. 239 which can degrade L-tyrosine to homogentisate via p-hydroxyphenylpyruvate, p-hydroxyphenylacetaldehyde, and p-hydroxyphenylacetate. D- and L-phenylalanine were similarly degraded by this organism via the corresponding non-hydroxylated compounds [deBoer88a]. There is also evidence that the yeast Yarrowia lipolytica can degrade tyrosine to homogentisate through these intermediates [PMID 11472920]. Among the archaea, however, there is little information regarding aromatic amino acid degradation, even in the well studied hyperthermophile Pyrococcus furiosus (in [PMID 15803651]), although a preliminary pathway has been proposed [PMID 8206994].

Steps:
1. L-tyrosine + 2-oxoglutarate <=> 3-(4-hydroxyphenyl)pyruvate + L-glutamate (EC 2.6.1.1, 2.6.1.57, 2.6.1.5, 2.6.1.27; TYROSINE-AMINOTRANSFERASE-RXN)
2. 3-(4-hydroxyphenyl)pyruvate + dioxygen => CO2 + homogentisate (EC 1.13.11.27; 4-HYDROXYPHENYLPYRUVATE-DIOXYGENASE-RXN)
3. dioxygen + homogentisate => H+ + 4-maleyl-acetoacetate (EC 1.13.11.5; HOMOGENTISATE-12-DIOXYGENASE-RXN)
4. 4-maleyl-acetoacetate => 4-fumaryl-acetoacetate (EC 5.2.1.2; MALEYLACETOACETATE-ISOMERASE-RXN)
5. 4-fumaryl-acetoacetate + H2O => fumarate + acetoacetate + H+ (EC 3.7.1.2; FUMARYLACETOACETASE-RXN)

Genes (7): Tat, Hpd, Hgd, Gstz1, Fah, Fahd1, Fahd2a
